TDG (Homo sapiens): relations recorded in Comparative Toxicogenomics Database
Gene-to-gene relations here were derived automatically, often by joining two papers through a shared chemical. They need not mean that one gene acts on the other.

TDG controls consumption of 3,N(4)-ethenocytosine [PMID 10626224].
TDG has its expression controlled by TET1 [PMID 33388378]; TET2 [PMID 33388378].
TDG is affected by (-)-quinic acid [PMID 21751221]; L-ascorbic acid [PMID 33388378]; Resveratrol [PMID 23557933]; Vitamin E [PMID 19244175]; acrolein [PMID 32699268]; alpha-pinene [PMID 32699268]; benzo[a]pyrene [PMID 28461126]; benzo[a]pyrene diol epoxide I [PMID 19150397, 26238291]; bisphenol A [PMID 33670352]; copper(II) oxide [PMID 22077320]; copper(II) sulfate [PMID 19549813]; dicrotophos [PMID 28302478]; formaldehyde [PMID 20655997]; hydrogen peroxide [PMID 20044591, 21179406, 21751221]; indometacin [PMID 16984733]; lead(0) [PMID 28903495]; ochratoxin A [PMID 29098329]; ozone [PMID 32699268]; paracetamol [PMID 21420995]; phenobarbital [PMID 19159669]; piroxicam [PMID 21858171]; sodium arsenite [PMID 33388378]; temozolomide [PMID 31758290]; uranium atom [PMID 15672453]; valproic acid [PMID 15901671, 23179753, 27188386].
TDG is affected by volatile organic compound [PMID 32699268].